Reaction: butanoyl-CoA (MNXM1104300) + glyoxylate (MNXM69) + H2O (WATER) = H(+) (MNXM1) + 3-ethylmalate (MNXM4331) + CoA (MNXM727276)
Mass and charge balanced.

The same reaction in each source database:
- KEGG: C01989 + CoA <=> Butanoyl-CoA + H2O + Glyoxylate
- MetaCyc: butanoyl-CoA + glyoxylate + H2O => 3-ethylmalate + coenzyme A + H+
- Rhea: butanoyl-CoA + glyoxylate + H2O = 3-ethylmalate + CoA + H(+)
- ModelSEED: CoA + H+ + 3-Ethylmalate = H2O + Glyoxalate + Butyryl-CoA

Names: butanoyl-CoA:glyoxylate C-butanoyltransferase (thioester-hydrolysing, 1-carboxypropyl-forming); 3-ethylmalate glyoxylate-lyase (CoA-butanoylating); 2-ethyl-3-hydroxybutanedioate synthase; 3-Ethylmalate glyoxylate-lyase (CoA-butanoylating); 3-ethylmalate synthase; R01180
EC numbers: 2.3.3.7 (3-ethylmalate synthase)
Source identifiers: KEGG R01180, MetaCyc 3-ETHYLMALATE-SYNTHASE-RXN, Rhea 10500, ModelSEED rxn00876
MetaNetX MNXR147176
